Possible Homo sapiens genes, matched automatically to the figure's text: AREG, EREG, SRC, EGFR, FSHR, INHA, CCND2, ESR2, BTC, EGR1, PGR, PTGS2, HAS2, PTX3, SMAD1, SNAP25, PRKG2, RUNX2, ADAMTS1, CTSL, EDN2, TNFAIP6, RUNX1, SFRP4, BMP15

Caption: LH induces ovulation, COC expansion, oocyte maturation, and luteinization in preovulatory follicles. These events are mediated by LH activation of the PKA pathway and NRIP1, which induce the expression of the EGF-like factors (AREG, EREG). AREG and/or EREG in turn activate the EGFR signaling cascade, including RAS and ERK1/2. This hypothesis is based on the observations that when Erk1 and Erk2 are disrupted in granulosa cells, global changes occur in gene expression patterns that control ovulation, COC expansion, resumption of meiosis, and luteinization. Moreover, activation of ERK1/2 is essential to turn off the FSH-regulated gene expression program that controls genes essential for preovulatory follicle growth and differentiation. C/EBPα and C/EBPβ, NR5A2 (also known as LRH1), and possibly PGR appear to be among the key transcription factors that are activated by ERK1/2 phosphorylation and affect ovulation and luteinization. Other transcription factors that are targets of ERK1/2 include members of the AP1 family and EGR1/3, whose specific functions in ovulation and luteinization remain to be defined. Additionally, oocyte-derived factors such as GDF9 and BMP15 affect cumulus cell and granulosa cell functions in a gradient-dependent manner. The functions of specific genes are discussed in the text. TK, tyrosine kinase.
Paper: The ovary: basic biology and clinical implications. JoAnne S. Richards, et al. J Clin Invest. 2010 Apr 1;120(4):963-972. PMC2846061, F3
Pathway figure: Ovary: basic biology and clinical implications
